PAX5 (paired box 5)
Signalling relations curated in SPIKE. Organism: Homo sapiens.

- Member of: PAX (family)
- Upstream: MYC inhibits (-) PAX5 by transcription regulation. MYC putative target genes [Zeller 2006, PMID 17093053]
- Downstream: PAX5 inhibits (-) PDCD1 by transcription regulation [Rosmarin 2005, PMID 15676205]
- Downstream: PAX5 activates (+) CD19 by transcription regulation [Rosmarin 2005, PMID 15676205]
- Downstream: PAX5 activates (+) CD79A by transcription regulation [Rosmarin 2005, PMID 15676205]
- Downstream: PAX5 inhibits (-) CSF1R by transcription regulation [Rosmarin 2005, PMID 15676205]
- Downstream: PAX5 activates (+) BLK by transcription regulation [Libermann 1999, PMID 10455134]
- Interacts with: ID2 [PMID 11134340]; DAXX (Y2H) [PMID 17145710]; ID3 [PMID 11134340]; KPNA1 (IP) [PMID 16713569]; FOXP1 [PMID 18697940]